Text mining of the figure suggests these Homo sapiens genes: PCNA, POLE, RAD52, RAD51, POLK, PIF1

Caption: Modes of DNA synthesis. (a) Replication fork. (b) Homologous recombination (HR)-associated DNA synthesis: first-end synthesis of invading strand at the displacement loop (D-loop), second-end synthesis in the double Holliday junction (dHJ) pathway, second-end synthesis during synthesis-dependent strand annealing (SDSA) and single-strand annealing (SSA), and break-induced replication. In Saccharomyces cerevisiae, SSA and, possibly, second-end capture require Rad59. Saw1 is a cofactor for the Rad1-Rad10 endonuclease, and S. cerevisiae Rad1-Rad10 corresponds to Homo sapiens XPF-ERCC1. Also shown are the proteins present at the HR intermediates (pink bubbles) as well as the DNA polymerases implicated in the steps of DNA synthesis (yellow bubbles). Abbreviations: PCNA, proliferating cell nuclear antigen; RFC, replication factor C; RPA, replication protein A.
Paper: Eukaryotic DNA Polymerases in Homologous Recombination. Mitch McVey, et al. Annu Rev Genet. ;50:393-421. PMC5295669, F2
Pathway figure: Modes of DNA synthesis
